L-lysine biosynthesis via DAP pathway in Rhodopirellula baltica (strain DSM 10527 / NCIMB 13988 / SH1)

Class: Amino-acid biosynthesis

Sub-pathway: (S)-tetrahydrodipicolinate from L-aspartate
Step 4 of 4: 4-hydroxy-tetrahydrodipicolinate reductase, gene dapB (RB11959), UniProt Q7UJD7, EC 1.17.1.8
  (S)-2,3,4,5-tetrahydrodipicolinate + NAD(+) + H2O = (2S,4S)-4-hydroxy-2,3,4,5-tetrahydrodipicolinate + NADH + H(+) [RHEA:35323]
  (S)-2,3,4,5-tetrahydrodipicolinate + NADP(+) + H2O = (2S,4S)-4-hydroxy-2,3,4,5-tetrahydrodipicolinate + NADPH + H(+) [RHEA:35331]
  Location: Cytoplasm
  Evidence for the pathway: by sequence model
